Organism: Homo sapiens

Regulation collected from pathway and interaction resources:
1. AR (Androgen receptor) regulates transcription of [this gene product] [HTRIdb; PMID 20610535]
2. FOXP3 (Forkhead box protein P3) regulates transcription of [this gene product] [HTRIdb; PMID 20554955]
3. Binding partners, no direction known: ATF2 [KEGG]; ATF4 [KEGG]; CREB3 [KEGG]; CTBP1 [HINT, IntAct; PMID 28947780, 31041561, 33961781, 35271311]; CTBP2 [HINT, IntAct; PMID 28947780, 35271311]; HDAC1 [HINT, IntAct; PMID 23752268, 28947780, 33961781, 35271311]; HDAC2 [HINT, IntAct; PMID 28947780, 35271311]; RCOR1 [HINT, IntAct; PMID 28947780, 33961781]

Intercellular roles and location: intracellular

Target: ZNF516
Identifier: Q92618
Protein name: Zinc finger protein 516